# potassium voltage-gated channel Shab-related subfamily B member 2
KEGG ortholog K04886
Symbol: KCNB2, KV2.2

## Functional classification
- KEGG Orthology (KO) > Brite Hierarchies > Protein families: signaling and cellular processes > Ion channels
- Ion channels > Voltage-gated cation channels > Potassium channel, voltage-gated (Kv)

## Genes in model organisms
- Homo sapiens (human): KCNB2
- Mus musculus (house mouse): Kcnb2
- Caenorhabditis elegans (nematode): exp-2
- Rattus norvegicus (rat): Kcnb2
- Danio rerio (zebrafish): kcnb2a, kcnb2b

## Cross-references
- GO: 0005249
- TC: 1.A.1.2

## References
- Schmalz F et al. Molecular identification of a component of delayed rectifier current in gastrointestinal smooth muscles. Am J Physiol 274:G901-11 (1998) PMID:9612272
